ALS2 C-terminal-like protein (gene ALS2CL, UniProt Q60I27, HMDBP11473, locus 3p21.31)

Organism: Homo sapiens
Location: Cytoplasm
General function: Involved in Rho guanyl-nucleotide exchange factor activity
Specific function: Acts as a guanine nucleotide exchange factor (GEF) for Rab5 GTPase. Regulates the ALS2-mediated endosome dynamics
Domains: MORN (PF02493), VPS9 (PF02204)

Associated metabolites
Guanosine triphosphate; Guanosine diphosphate; Guanosine monophosphate

References
PMID 14702039, PMID 15489334, PMID 17974005, PMID 16959974, PMID 15388334, PMID 16473597, PMID 17239822